asparagine synthase (glutamine-hydrolysing) (EC 6.3.5.4): catalytic mechanism

Asparagine synthetase B catalyses the ATP dependent formation of asparagine from aspartate using either glutamine or ammonia as a nitrogen source. The enzyme is a homodimer with two active sites [PMID:10587437] in each subunit, one responsible for glutamine hydrolysis and one for asparagine synthesis, separated by a hydrophobic intramolecular tunnel around 20A long [PMID:12706338]. Sequencing analysis has shown the synthetase to belong to the larger glutamine transferase family.
Reference protein: Asparagine synthetase B [glutamine-hydrolyzing], asnB (P22106) of Escherichia coli (strain K12)
Reaction: L-glutamine zwitterion (CHEBI:58359) + ATP(4-) (CHEBI:30616) + L-aspartate(1-) (CHEBI:29991) + water (CHEBI:15377) => adenosine 5'-monophosphate(2-) (CHEBI:456215) + diphosphate(3-) (CHEBI:33019) + L-glutamate(1-) (CHEBI:29985) + L-asparagine zwitterion (CHEBI:58048) + hydron (CHEBI:15378)

Catalytic residues:
- Cys2 (Ala1 in PDB 1ct9 chain A, CATH 3.60.20.10), N-term: proton acceptor, proton donor
- Thr322 (Thr321 in PDB 1ct9 chain A, CATH 3.40.50.620): electrostatic stabiliser, hydrogen bond donor
- Leu51 (Leu50 in PDB 1ct9 chain A, CATH 3.60.20.10), main-C: electrostatic stabiliser, hydrogen bond acceptor
- Gly76 (Gly75 in PDB 1ct9 chain A, CATH 3.60.20.10), main-N: electrostatic stabiliser, hydrogen bond donor
- Arg325 (Arg324 in PDB 1ct9 chain A, CATH 3.40.50.620): electrostatic stabiliser, hydrogen bond donor
- Cys2 (Ala1 in PDB 1ct9 chain A, CATH 3.60.20.10): covalently attached, hydrogen bond acceptor, nucleofuge, nucleophile, proton acceptor, proton donor
- Asn75 (Asn74 in PDB 1ct9 chain A, CATH 3.60.20.10): electrostatic stabiliser, hydrogen bond donor

Mechanism proposal 1 (rating 3 of 3): The enzyme catalyses three distinct chemical reactions: glutamine hydrolysis to yield ammonia (which is then channelled to the second active site) takes place in the N-terminal domain. The C-terminal active site mediates both the synthesis of a beta-aspartyl-AMP intermediate and its subsequent reaction with ammonia. However, the exact order of the partial reactions is still somewhat unclear [PMID:9748330, PMID:12706338], here we show the hydrolysis of the glutamate occurring first. Glutamine hydrolysis occurs at the N terminal. A nucleophilic Cys residue attacks the glutamine substrate, displacing ammonia, forming a substrate-enzyme intermediate which is then hydrolysed. The ammonia diffuses though the interdomain tunnel from the site of production to the site of utilisation: the synthetase component in the C terminal. A two site ping pong mechanism for the reaction between the aspartic acid, ATP and ammonia has been implicated with several residues thought to be responsible for the binding the substrates through hydrogen bonding interactions. Kinetic analysis has shown the rate of catalysis at each site to be independent of one another, and so the stoichiometry between the sites must be maintained by the catalytic efficiency of the two sites.
Step 1. This reaction takes place in the glutaminase domain. The N-terminus of Cys1 deprotonates water, which deprotonates the thiol group of Cys1, initiating a nucleophilic attack on the amide carbon in an addition reaction.
Step 2. This reaction takes place in the glutaminase domain. The oxyanion initiates an elimination that cleaves ammonia from the bound L-glutamine substrate. Ammonia deprotonates water, which deprotonates the N-terminus of Cys1. The ammonia product is then transferred to the second domain of the enzyme through an internal ion channel
Step 3. This reaction occurs in the glutaminase domain. The N-terminus of Cys1 deprotonates water, which initiates a nucleophilic attack on the carbonyl carbon of the covalently bound intermediate in an addition reaction.
Step 4. This reaction occurs in the glutaminase domain. The oxyanion initiates an elimination that cleaves the C-S bond, the thiolate of Cys1 deprotonates water, which deprotonates the N-terminus of Cys1.
Step 5. This reaction occurs in the ligase domain of the enzyme. The aspartate substrate initiates a nucleophilic attack on the alpha phosphate of ATP in an addition reaction.
Step 6. This reaction occurs in the ligase domain of the enzyme. The pentavalent intermediate collapses to eliminate the diphosphate product and the beta-Asp-AMP intermediate.
Step 7. This reaction occurs in the ligase domain of the enzyme. The ammonia nitrogen initiates a nucleophilic attack on the carbonyl carbon of the beta-Asp-AMP intermediate in an addition reaction.
Step 8. This reaction occurs in the ligase domain of the enzyme. The oxyanion initiates an elimination that cleaves the C-O bond, the phosphate of AMP deprotonates the ammonium group, releasing the AMP and Asparagine products.
Chemical components: bimolecular nucleophilic addition, enzyme-substrate complex formation, overall product formed, native state of enzyme regenerated, proton relay, enzyme-substrate complex cleavage, unimolecular elimination by the conjugate base, intermediate collapse, deamination, overall reactant used, intermediate formation, proton transfer
References: Three-Dimensional Structure ofEscherichia coliAsparagine Synthetase B: A Short Journey from Substrate to Product (PMID:10587437); Kinetic Mechanism ofEscherichiacoliAsparagine Synthetase B† (PMID:9748330); Revisiting the steady state kinetic mechanism of glutamine-dependent asparagine synthetase from Escherichia coli (PMID:12706338); Mutagenesis and Chemical Rescue Indicate Residues Involved in beta -Aspartyl-AMP Formation by Escherichia coli Asparagine Synthetase B (PMID:9139684); Kinetic mechanism of asparagine synthetase from Vibrio cholerae (PMID:14990305); Three-dimensional structure of escherichia coli asparagine synthetase B: A short journey from substrate to product (PMID:10852734)
